Organism: Oleidesulfovibrio alaskensis (strain ATCC BAA-1058 / DSM 17464 / G20) (Desulfovibrio alaskensis)

Member: Glycogen synthase, gene glgA (Dde_2286), UniProt Q30Z13, EC 2.4.1.21
  [(1->4)-alpha-D-glucosyl](n) + ADP-alpha-D-glucose = [(1->4)-alpha-D-glucosyl](n+1) + ADP + H(+) [RHEA:18189]
  Evidence for the pathway: by sequence model
Member: 1,4-alpha-glucan branching enzyme GlgB, gene glgB (Dde_2285), UniProt Q30Z14, EC 2.4.1.18
  Transfers a segment of a (1->4)-alpha-D-glucan chain to a primary hydroxy group in a similar glucan chain.
  Evidence for the pathway: by sequence model

Pathway: glycogen biosynthesis (glycan biosynthesis) in Oleidesulfovibrio alaskensis (strain ATCC BAA-1058 / DSM 17464 / G20) (Desulfovibrio alaskensis).
